# reversibly glycosylated polypeptide / UDP-arabinopyranose mutase
KEGG ortholog K13379
Symbol: RGP, UTM
EC: 2.4.1.-, 5.4.99.30

Reactions catalysed:
* UDP-L-arabinose <=> UDP-L-arabinofuranose (R09009)

Pathways:
* Amino sugar and nucleotide sugar metabolism (map00520)
* Metabolic pathways (map01100)
* Biosynthesis of nucleotide sugars (map01250)

Functional classification:
* KEGG Orthology (KO) > Brite Hierarchies > Protein families: metabolism > Glycosyltransferases
* Enzymes > 5. Isomerases > 5.4  Intramolecular transferases > 5.4.99  Transferring other groups > 5.4.99.30  UDP-arabinopyranose mutase
* Glycosyltransferases > Polysaccharide > Structural polysaccharide

Genes in model organisms:
* Arabidopsis thaliana (thale cress): RGP1, RGP3, RGP2, RGP5, RGP4
* Oryza sativa japonica (Japanese rice): 24K23.23, OsJ_11657, OsJ_25044

Cross-references:
* GO: 0052691
* CAZy: GT75

References:
* Delgado IJ et al. Cloning and characterization of AtRGP1. A reversibly autoglycosylated arabidopsis protein implicated in cell wall biosynthesis. Plant Physiol 116:1339-50 (1998) PMID:9536051
* Konishi T et al. A plant mutase that interconverts UDP-arabinofuranose and UDP-arabinopyranose. Glycobiology 17:345-54 (2007) doi:10.1093/glycob/cwl081
